EF-hand domain-containing family member A2 (gene EFHA2, UniProt Q86XE3, HMDBP07665, locus 8p22)

Organism: Homo sapiens
Location: Membrane; Single-pass membrane protein (Potential)
General function: Involved in calcium ion binding

Associated metabolites:
Calcium

Gene Ontology:
Function: ion binding; cation binding; metal ion binding; binding; calcium ion binding

References:
PMID 15489334